Nrep (MGI:MGI:99444)
GO-CAM causal activity model. Organism: Mus musculus.

Annotated activities:
- Nrep acts causally upstream of or within regulation of transforming growth factor beta receptor signaling pathway [PMID 14985127]
- Nrep has protein binding; input Tgfb1 [PMID 14985127]
- Nrep has protein binding; input Tgfb2 [PMID 14985127]